Class: transporter

Members:
- NIPA magnesium transporter 1: NIPA1 (NIPA magnesium transporter 1)
- NIPA magnesium transporter 2: NIPA2 (NIPA magnesium transporter 2)
- NIPA like domain containing 1: NIPAL1 (NIPA like domain containing 1)
- NIPA like domain containing 2: NIPAL2 (NIPA like domain containing 2)
- NIPA like domain containing 3: NIPAL3 (NIPA like domain containing 3)
- NIPA like domain containing 4: NIPAL4 (NIPA like domain containing 4)

Target family: SLC57 NiPA-like magnesium transporter family